Ortholog: MerR family transcriptional regulator, mercuric resistance operon regulatory protein
KEGG ortholog K19057
Symbol: merD
